RHEA:36299: (E)-caffeate + ATP + CoA = (E)-caffeoyl-CoA + AMP + diphosphate

Left side:
- (E)-caffeate [trans-caffeate]: CHEBI:57770; formula C9H7O4, charge -1; SMILES O=C([O-])/C=C/c1ccc(O)c(O)c1
- ATP [ATP(4−)]: CHEBI:30616; formula C10H12N5O13P3, charge -4; SMILES Nc1ncnc2c1ncn2[C@@H]1O[C@H](COP(=O)([O-])OP(=O)([O-])OP(=O)([O-])[O-])[C@@H](O)[C@H]1O
- CoA [coenzyme A(4−)]: CHEBI:57287; formula C21H32N7O16P3S, charge -4; SMILES CC(C)(COP(=O)([O-])OP(=O)([O-])OC[C@H]1O[C@@H](n2cnc3c(N)ncnc32)[C@H](O)[C@@H]1OP(=O)([O-])[O-])[C@@H](O)C(=O)NCCC(=O)NCCS
Right side:
- (E)-caffeoyl-CoA [trans-caffeoyl-CoA(4−)]: CHEBI:87136; formula C30H38N7O19P3S, charge -4; SMILES CC(C)(COP(=O)([O-])OP(=O)([O-])OC[C@H]1O[C@@H](n2cnc3c(N)ncnc32)[C@H](O)[C@@H]1OP(=O)([O-])[O-])[C@@H](O)C(=O)NCCC(=O)NCCSC(=O)/C=C/c1ccc(O)c(O)c1
- AMP [adenosine 5'-monophosphate(2−)]: CHEBI:456215; formula C10H12N5O7P, charge -2; SMILES Nc1ncnc2c1ncn2[C@@H]1O[C@H](COP(=O)([O-])[O-])[C@@H](O)[C@H]1O
- diphosphate [diphosphate(3−)]: CHEBI:33019; formula HO7P2, charge -3; SMILES O=P([O-])([O-])OP(=O)([O-])O
Reaction SMILES (left to right): O=C([O-])/C=C/C1=CC(O)=C(O)C=C1.NC1=NC=NC2=C1N=CN2[C@@H]1O[C@H](COP(=O)([O-])OP(=O)([O-])OP(=O)([O-])[O-])[C@@H](O)[C@H]1O.CC(C)(COP(=O)([O-])OP(=O)([O-])OC[C@H]1O[C@@H](N2C=NC3=C2N=CN=C3N)[C@H](O)[C@@H]1OP(=O)([O-])[O-])[C@@H](O)C(=O)NCCC(=O)NCCS>>CC(C)(COP(=O)([O-])OP(=O)([O-])OC[C@H]1O[C@@H](N2C=NC3=C2N=CN=C3N)[C@H](O)[C@@H]1OP(=O)([O-])[O-])[C@@H](O)C(=O)NCCC(=O)NCCSC(=O)/C=C/C1=CC(O)=C(O)C=C1.NC1=NC=NC2=C1N=CN2[C@@H]1O[C@H](COP(=O)([O-])[O-])[C@@H](O)[C@H]1O.O=P([O-])([O-])OP(=O)([O-])O
Status: approved, chemically balanced.
Gene Ontology function: GO:0106286 (E)-caffeate-CoA ligase activity
Cross-references: MetaCyc RXN-1126; KEGG R01943
Comment: Multi-step reaction: RHEA:72431 and RHEA:72435
Specific form of: a carboxylate + ATP + CoA = an acyl-CoA + AMP + diphosphate (RHEA:24336)

Enzymes curated in Swiss-Prot (15 proteins, 6 organisms):
- Arabidopsis thaliana (Mouse-ear cress): 4CL1, 4-coumarate--CoA ligase 1 (Q42524; physiological direction left-to-right; experimental; PMID:10417722); 4CLL6, 4-coumarate--CoA ligase-like 6 (Q84P24; physiological direction left-to-right; experimental; PMID:24838974); 4CL4, 4-coumarate--CoA ligase 4 (Q9LU36; physiological direction left-to-right; experimental; PMID:14769935); 4CL2, 4-coumarate--CoA ligase 2 (Q9S725; physiological direction left-to-right; experimental; PMID:10417722); 4CL3, 4-coumarate--CoA ligase 3 (Q9S777; physiological direction left-to-right; experimental; PMID:10417722)
- Nicotiana tabacum (Common tobacco): 4CL2, 4-coumarate--CoA ligase 2 (O24146; physiological direction left-to-right; experimental; PMID:26412334, PMID:8819324)
- Oryza sativa subsp. japonica (Rice): 4CL1, 4-coumarate--CoA ligase 1 (P17814; physiological direction left-to-right; experimental; PMID:21807887, PMID:23246835); 4CL2, 4-coumarate--CoA ligase 2 (Q42982; physiological direction left-to-right; experimental; PMID:21807887, PMID:23246835); 4CL4, 4-coumarate--CoA ligase 4 (Q67W82; physiological direction left-to-right; experimental; PMID:21807887, PMID:23246835); 4CL3, 4-coumarate--CoA ligase 3 (Q6ETN3; physiological direction left-to-right; experimental; PMID:21807887, PMID:23246835); 4CL5, 4-coumarate--CoA ligase 5 (Q6ZAC1; physiological direction left-to-right; experimental; PMID:21807887, PMID:23246835)
- Penicillium rubens (strain ATCC 28089 / DSM 1075 / NRRL 1951 / Wisconsin 54-1255) (Penicillium chrysogenum): phl, Phenylacetyl-CoA ligase (B6HVC6; physiological direction left-to-right; experimental; PMID:18834333)
- Petunia hybrida (Petunia): CNL, Trans-cinnamate:CoA ligase, peroxisomal (I3PB36; physiological direction left-to-right; experimental; PMID:22649270); 4CL1, 4-coumarate:CoA ligase 1 (I3PB37; physiological direction left-to-right; experimental; PMID:22649270)
- Streptomyces sp: fcs, Feruloyl-CoA synthase (S5M744; physiological direction left-to-right; experimental; PMID:23840666)

Literature: PMID:10222033, PMID:26412334, PMID:12534466, PMID:31394723, PMID:21807887, PMID:9579070, PMID:22649270
